Ortholog: fucose transport system permease protein
KEGG ortholog K25069

Functional classification:
  KEGG Orthology (KO) > Brite Hierarchies > Protein families: signaling and cellular processes > Transporters
  Transporters > ABC transporters, prokaryotic type > Saccharide, polyol, and lipid transporters > Fucose transporter

Cross-references:
  COG: COG0395
  TC: 3.A.1.1.47

References:
  Higgins MA et al. Blood group antigen recognition by a solute-binding protein from a serotype 3 strain of Streptococcus pneumoniae. J Mol Biol 388:299-309 (2009) doi:10.1016/j.jmb.2009.03.012
  Bidossi A et al. A functional genomics approach to establish the complement of carbohydrate transporters in Streptococcus pneumoniae. PLoS One 7:e33320 (2012) doi:10.1371/journal.pone.0033320
